Curated chemical-gene interactions, Comparative Toxicogenomics Database
Organism: Danio rerio

The compound results in decreased expression of mRNA:
- cat, esr2b, gpx1a (PMID 34299453)
- esr1 (PMID 36497860)

The compound results in increased expression of mRNA:
- cat (PMID 36497860)
- tshba (PMID 30639807)

The compound affects the expression of mRNA:
- gpx1a, sod1 (PMID 36497860)

Effects on cell and tissue processes:
- the compound affects embryo development, in Embryo, Nonmammalian (PMID 36805134)
- [the compound affects embryo development] which affects embryonic body morphogenesis, in Embryo, Nonmammalian, Body Regions (PMID 36805134)
- [the compound affects embryo development] which affects heart development, in Embryo, Nonmammalian, Heart (PMID 36805134)
- [the compound affects embryo development] which results in decreased swim bladder inflation, in Embryo, Nonmammalian (PMID 36805134)
- the compound affects embryonic body morphogenesis, in Embryo, Nonmammalian, Body Regions (PMID 36805134)
- the compound affects glutathione metabolic process, in Tissues (PMID 36497860)
- [the compound affects glutathione metabolic process] which results in increased abundance of Glutathione, in Tissues (PMID 36497860)
- the compound results in increased glutathione peroxidase activity, in Tissues (PMID 36497860)
- the compound affects lipid oxidation, in Tissues (PMID 36497860)
- [the compound affects lipid oxidation] which affects the abundance of Malondialdehyde, in Tissues (PMID 36497860)
- the compound affects superoxide dismutase activity, in Tissues (PMID 36497860)

Compound: bisphenol Z (MeSH C517113)
